MNXR183611: reaction in the MetaNetX namespace

Reaction: 12-ethyl-8-isobutylbacteriochlorophyllide e + H2O = 12-ethyl-71,71-dihydroxy-8-isobutylbacteriochlorophyllide c
Mass and charge balanced.

The same reaction in each source database:
- ModelSEED rxn40681: 12-ethyl-71,71-dihydroxy-8-isobutylbacteriochlorophyllide c = H2O + 12-ethyl-8-isobutylbacteriochlorophyllide e
